Pathway figure: The roles of fructose-1,6-bisphosphate (F1,6BP) in glycolysis and pentose phosphate pathway (PPP) and its proposed extracellular action
Paper: The Glycolytic Metabolite, Fructose-1,6-bisphosphate, Blocks Epileptiform Bursts by Attenuating Voltage-Activated Calcium Currents in Hippocampal Slices. Li-Rong Shao, et al. Front Cell Neurosci. 2018;12:168. PMC6013557, F1
Possible Homo sapiens genes, matched automatically to the figure's text: SLC2A1, DECR1, ATP8A2, EIF2B5, RTRAF

Caption: The roles of fructose-1,6-bisphosphate (F1,6BP) in glycolysis and pentose phosphate pathway (PPP) and its proposed extracellular action. Diagram showing the main steps in glycolysis, its relationship to the PPP and the roles of F1,6BP. Glucose enters cytoplasm via glucose transporters (GLUT3 in neurons or GLUT1 in glia), where glycolysis takes place. Glucose is first phosphorylated to glucose-6-P (G6P), is further converted to F1,6BP, and is ultimately catalyzed to pyruvate, which then enters mitochondria to participate in the TCA cycle. G6P also enters the PPP, which generates reduced nicotinamide adenine dinucleotide phosphate (NADPH) and glutathione (GSH) to prevent the cell damage caused by reactive oxygen species (ROS). Accumulation of F1,6BP weakly inhibits F6P conversion to F1,6BP, and potently shunts G6P into PPP, leading to the production of GSH. In addition, exogenous F1,6BP may interfere with voltage-gated calcium channels (VGCC) and reduce Ca2+ influx, based on evidence in this study.
